# Afp
Organism: Mus musculus
Protein name: Alpha-fetoprotein

Receptors in cell-cell communication lists:
- AFPR: listed by Yuzwa 2016